aniline
Macaca fascicularis, Comparative Toxicogenomics Database, MeSH C023650

Interactions in context:
- CYP2E1 protein results in increased hydroxylation of aniline (PMID 9195021)
